Relations of Homo sapiens CYP4A11 in Comparative Toxicogenomics Database, through Pathway Commons
Pathway Commons computed the links between genes from records about chemicals. Many just mean that two genes share a chemical or a treatment in the cited papers.

CYP4A11 catalyses a step that follows the step catalysed by ACE [PMID 14738173, 23747687]; ADRB2 [PMID 17369603, 23747687]; ANXA1 [PMID 21777521, 23747687]; CAT [PMID 10899936, 23747687]; CYP4F2 [PMID 2549038, 2836406, 9539102, 9799565, 23747687, 30259074]; CYP4F3 [PMID 2549038, 2836406, 9539102, 9799565, 23747687, 30259074]; CYP4Z1 [PMID 22841774, 23747687]; DUSP1 [PMID 21911040, 23747687]; EGF [PMID 17805209, 23747687]; FGF20 [PMID 12360478, 23747687]; GSTM2 [PMID 10905636, 23747687]; GSTM3 [PMID 10905636, 23747687]; HIF1A [PMID 20042640, 23747687]; HMOX1 [PMID 19428335, 22155307, 23747687]; HPGD [PMID 19584167, 23747687]; IL10 [PMID 7582491, 12548226, 23747687]; IL1A [PMID 8218930, 15167967, 21513769, 23747687]; IL1B [PMID 1515551, 7582491, 9266823, 11229466, 11854442, 12512699 and 25 more]; NOS2 [PMID 21147091, 23747687]; PDGFA [PMID 19201774, 23747687]; PLD1 [PMID 17640750, 23747687]; PLD2 [PMID 17640750, 23747687]; PTGES [PMID 17369862, 19428335, 20042640, 23747687]; PTGES2 [PMID 23747687]; PTGS1 [PMID 10231640, 10718109, 14508638, 16894348, 17084486, 19751497 and 1 more].
CYP4A11 catalyses a step that follows the step catalysed by PTGS2 [PMID 7575673, 8621535, 8662662, 9266823, 9705326, 10231640 and 54 more]; SIRT1 [PMID 20844277, 23257246, 23747687]; SOD2 [PMID 14514642, 23747687]; TNF [PMID 1515551, 1993070, 9576062, 12743569, 15489888, 16492401 and 9 more]; VEGFA [PMID 21681689, 23747687].
CYP4A11 catalyses a step that precedes the step catalysed by GPX1 [PMID 8428933, 15184668, 25061110]; GPX2 [PMID 8428933, 25061110]; GSTP1 [PMID 15231573, 25061110]; GSTZ1 [PMID 1846734, 25061110]; MPO [PMID 25061110, 34085520]; SOD1 [PMID 19243126, 25061110]; SOD2 [PMID 22429591, 25061110].
CYP4A11 changes the state of AKT1 [PMID 25061110, 30296409]; ALB [PMID 23246481, 25061110]; AMY1A [PMID 25061110, 32714076]; APP [PMID 22906069, 25061110, 25211009]; AS3MT [PMID 25061110, 27721063]; ATM [PMID 25061110, 30296409]; ATP7A [PMID 21242307, 25061110]; ATP7B [PMID 21242307, 25061110]; BECN1 [PMID 20525898, 25061110]; BID [PMID 15799720, 16157298, 16243959, 16647178, 20138029, 21431366 and 1 more]; BRD4 [PMID 24759736, 25061110]; CASP3 [PMID 9989825, 10936186, 12672908, 14505808, 14753751, 15242773 and 36 more]; CASP7 [PMID 25061110, 34077701]; CASP9 [PMID 12626342, 15876423, 20878536, 25005833, 25061110, 25108166 and 3 more]; CAV1 [PMID 21705337, 25061110, 25512378]; CAVIN1 [PMID 21705337, 25061110]; CCL2 [PMID 18303122, 25061110, 26766292, 33491125]; CCL21 [PMID 25061110, 33491125]; CCL25 [PMID 25061110, 33491125]; CCL26 [PMID 25061110, 33491125]; CCL5 [PMID 21963154, 25061110]; CD59 [PMID 12361925, 17045307, 25061110]; CDH1 [PMID 18791180, 25061110]; CDH5 [PMID 24211779, 25061110]; CDKN1A [PMID 25061110, 29486183].
CYP4A11 changes the state of CEBPB [PMID 9378980, 25061110]; CLU [PMID 21242307, 25061110]; CTNNB1 [PMID 24211779, 25061110]; CXCL1 [PMID 25061110, 33491125]; CXCL5 [PMID 25061110, 33491125]; CXCL6 [PMID 25061110, 33491125]; CXCL8 [PMID 8969274, 15337792, 19706323, 20302854, 20457211, 24759736 and 3 more]; CYCS [PMID 20525898, 25061110]; DKK4 [PMID 25061110, 33491125]; EDN1 [PMID 14623829, 20021702, 25061110]; EIF4E [PMID 9545260, 25061110]; EIF4EBP1 [PMID 9545260, 25061110]; FGF2 [PMID 8849686, 25061110]; FGFR1 [PMID 8849686, 25061110]; FN1 [PMID 15086456, 25061110]; HMGB1 [PMID 17513788, 25061110]; HMOX1 [PMID 21552291, 25061110]; HPRT1 [PMID 7508562, 22539617, 25061110]; HSPA1A [PMID 17513788, 25061110]; ICAM1 [PMID 25061110, 28214884]; IKBKG [PMID 25061110, 30296409]; IL18 [PMID 18951874, 25061110]; IL1B [PMID 25061110, 29274434]; IL1R1 [PMID 16354686, 25061110]; IL22 [PMID 25061110, 33491125].
CYP4A11 changes the state of IL6 [PMID 9378980, 10022265, 19457452, 19706323, 24759736, 25061110 and 4 more]; IL6ST [PMID 25061110, 33491125]; KEAP1 [PMID 25061110, 25742418]; LHB [PMID 25061110, 33491125]; MAP2K7 [PMID 25061110, 28939911]; MAP3K5 [PMID 25061110, 28939911]; MDM2 [PMID 21552291, 25061110]; MIF [PMID 25061110, 33491125]; MMP2 [PMID 15531749, 25061110]; MMP9 [PMID 15531749, 25061110]; MTOR [PMID 25061110, 30296409]; MYD88 [PMID 16354686, 25061110]; NFE2L2 [PMID 24866057, 25061110, 29486183]; NFKB1 [PMID 9378980, 9973483, 10022265, 11961005, 25061110]; NFKBIA [PMID 21347231, 25061110]; NOS3 [PMID 19105596, 25061110]; NOTCH1 [PMID 25061110, 25108166]; PARP1 [PMID 14505808, 15228596, 15876423, 16243959, 18977016, 19557877 and 14 more]; PIK3C3 [PMID 20525898, 25061110]; PTK2 [PMID 11181820, 11329530, 12177198, 12472888, 12642403, 14505808 and 51 more]; RELA [PMID 9378980, 9973483, 10022265, 11961005, 24759736, 25061110]; SELE [PMID 25061110, 28214884]; SIRT1 [PMID 25061110, 25512378]; SOD1 [PMID 15096637, 15620721, 25061110, 31162603]; SP1 [PMID 19105596, 25061110].
CYP4A11 changes the state of SPP1 [PMID 25061110, 33491125]; SREBF2 [PMID 18032389, 25061110]; TNF [PMID 7539275, 11726202, 19926933, 23691207, 25061110, 26766292 and 1 more]; TNFRSF1A [PMID 15550384, 25061110, 33491125]; TNFSF13B [PMID 25061110, 33491125]; TOP2A [PMID 16243959, 22218491]; TP53 [PMID 15242773, 21552291, 25061110]; TRAF6 [PMID 16354686, 25061110]; VCAM1 [PMID 25061110, 28214884]; VDAC1 [PMID 20937774, 25061110, 28343033]; VDAC2 [PMID 25061110, 29229420]; VEGFA [PMID 19910455, 25061110]; XBP1 [PMID 23885834, 25061110].
CYP4A11 controls consumption of 5-Hydroxythalidomide [PMID 24350712]; arachidonic acid [PMID 30259074]; diaziquone [PMID 25061110]; diquat [PMID 25061110]; dodecanoic acid [PMID 8914854, 16712844]; paraquat [PMID 25061110].
CYP4A11 controls production of 1,4-naphthoquinone [PMID 16243959]; 19-hydroxy-5,8,11,14-eicosatetraenoic acid [PMID 30259074]; 20-HETE [PMID 9618440, 12432928, 14660610, 15258110, 15611369, 30259074]; hydrogen peroxide [PMID 25061110].
CYP4A11 is affected by 15-deoxy-delta(12,14)-prostaglandin J2 [PMID 16712844]; 2-bromohexadecanoic acid [PMID 16712844]; 3-phenoxybenzoic acid [PMID 32040184]; Aroclor 1254 [PMID 17851650]; GW 4064 [PMID 30611723]; GW 7647 [PMID 30611723]; HET0016 [PMID 26558470]; Heliotrine [PMID 26100227]; Lasiocarpine [PMID 32234424]; N,N-diethyl-m-toluamide [PMID 27091632]; N-Nitrosopyrrolidine [PMID 32234424]; N-acetyl-L-cysteine [PMID 19647067]; O-methyleugenol [PMID 32234424]; Senkirkine [PMID 26100227]; acetylsalicylic acid [PMID 37499995]; aflatoxin B1 [PMID 22100608, 27153756]; all-trans-4-oxoretinoic acid [PMID 15982314]; all-trans-retinoic acid [PMID 15982314, 16712844]; allopurinol [PMID 33749747]; amphotericin B [PMID 28534445]; atrazine [PMID 22378314]; benzo[a]pyrene [PMID 27901495, 32234424]; bezafibrate [PMID 16712844, 19647067]; cisplatin [PMID 26558470]; clofibrate [PMID 19647067, 19952500, 26558470, 33549593, 35337807].
CYP4A11 is affected by diclofenac [PMID 37499995]; etodolac [PMID 37499995]; fenofibrate [PMID 25572481]; fipronil [PMID 27091632]; flurbiprofen [PMID 37499995]; ibuprofen [PMID 37499995]; indometacin [PMID 37499995]; isoliquiritigenin [PMID 23747687, 25094029]; isotretinoin [PMID 15982314]; ketoprofen [PMID 37499995]; loxoprofen [PMID 37499995]; mefenamic acid [PMID 37499995]; methotrexate [PMID 17400583]; naproxen [PMID 37499995]; obeticholic acid [PMID 27939613]; oleic acid [PMID 30611723]; oxaprozin [PMID 37499995]; perfluorobutanesulfonic acid [PMID 35337807]; perfluorobutyric acid [PMID 35337807]; perfluorododecanoic acid [PMID 35337807]; perfluoroheptanoic acid [PMID 23567314, 35337807]; perfluorohexanoic acid [PMID 35337807]; perfluorononanoic acid [PMID 23567314]; perfluorooctane-1-sulfonic acid [PMID 27153767, 33772556]; perfluorooctanoic acid [PMID 19407336, 23567314, 27153767, 32588087, 33772556, 37302725].
CYP4A11 is affected by perfluoroundecanoic acid [PMID 23567314, 35337807]; permethrin [PMID 32040184]; phenobarbital [PMID 19084549, 19952500]; pirinixic acid [PMID 11101007, 33749747]; pyrrolizidine alkaloid [PMID 26100227]; salicylic acid [PMID 37499995]; senecionine [PMID 26100227]; sodium arsenite [PMID 29301061, 31532247]; sulfluramid [PMID 35337807]; sulindac [PMID 37499995]; sulindac sulfide [PMID 37499995]; sulindac sulfone [PMID 37499995]; tebuconazole [PMID 30458266]; triclosan [PMID 29849464]; valproic acid [PMID 29501571].